Left side:
- K(+) [potassium(1+)] (inside): CHEBI:29103; formula K, charge 1; SMILES [K+]
- H(+) [hydron] (outside): CHEBI:15378; formula H, charge 1; SMILES [H+]
Right side:
- K(+) [potassium(1+)] (outside): CHEBI:29103; formula K, charge 1; SMILES [K+]
- H(+) [hydron] (inside): CHEBI:15378; formula H, charge 1; SMILES [H+]
Reaction SMILES (left to right): [K+].[H+]>>[K+].[H+]
Status: approved, transport across a membrane, chemically balanced.

Enzymes curated in Swiss-Prot (252 proteins, 213 organisms):
- Arabidopsis thaliana (Mouse-ear cress): KEA6, K(+) efflux antiporter 6 (B5X0N6; experimental; PMID:24278440, PMID:30309966, PMID:31296940); KEA2, K(+) efflux antiporter 2, chloroplastic (O65272; experimental; PMID:24278440, PMID:31296940, PMID:33111995); cemA, Potassium/proton antiporter CemA (P56783; experimental; PMID:31665522); NHX8, Sodium/hydrogen exchanger 8 (Q3YL57; by similarity); NHX2, Sodium/hydrogen exchanger 2 (Q56XP4; experimental; PMID:12047628); NHX1, Sodium/hydrogen exchanger 1 (Q68KI4; experimental; PMID:11707435); NHX3, Sodium/hydrogen exchanger 3 (Q84WG1; by similarity); NHX6, Sodium/hydrogen exchanger 6 (Q8RWU6; by similarity); DLDG1, Protein DAY-LENGTH-DEPENDENT DELAYED-GREENING 1, chloroplastic (Q8RXP7; experimental; PMID:31665522); NHX5, Sodium/hydrogen exchanger 5 (Q8S396; by similarity); NHX4, Sodium/hydrogen exchanger 4 (Q8S397; by similarity); KEA5, K(+) efflux antiporter 5 (Q8VYR9; experimental; PMID:24278440, PMID:30309966, PMID:31296940); NHX7, Sodium/hydrogen exchanger 7 (Q9LKW9; experimental; PMID:12239394); KEA3, K(+) efflux antiporter 3, chloroplastic (Q9M0Z3; experimental; PMID:24278440, PMID:31296940); KEA1, K(+) efflux antiporter 1, chloroplastic (Q9ZTZ7; experimental; PMID:24278440, PMID:31296940, PMID:33111995); KEA4, K(+) efflux antiporter 4 (Q9ZUN3; experimental; PMID:24278440, PMID:30309966, PMID:31296940)
- Escherichia coli (strain K12): chaA, Sodium-potassium/proton antiporter ChaA (P31801; physiological direction left-to-right; experimental; PMID:16687400); mdtM, Multidrug resistance protein MdtM (P39386; experimental; PMID:23701827); cvrA, K(+)/H(+) antiporter NhaP2 (P76007; physiological direction left-to-right; by sequence model)
- Homo sapiens (Human): LETM1, Mitochondrial proton/calcium exchanger protein (O95202; experimental; PMID:24898248, PMID:36055214, PMID:36321428); SLC9A9, Sodium/hydrogen exchanger 9 (Q8IVB4; by similarity); SLC9A6, Sodium/hydrogen exchanger 6 (Q92581; by similarity); SLC9A7, Sodium/hydrogen exchanger 7 (Q96T83; physiological direction left-to-right; experimental; PMID:11279194); GHITM, Growth hormone-inducible transmembrane protein (Q9H3K2; experimental; PMID:36321428); SLC17A7, Vesicular glutamate transporter 1 (Q9P2U7; by similarity); SLC17A6, Vesicular glutamate transporter 2 (Q9P2U8; by similarity)
- Mus musculus (Mouse): Slc9a6, Sodium/hydrogen exchanger 6 (A1L3P4; experimental; PMID:17005858); Slc17a7, Vesicular glutamate transporter 1 (Q3TXX4; by similarity); Slc17a6, Vesicular glutamate transporter 2 (Q8BLE7; experimental; PMID:25433636); Slc9a7, Sodium/hydrogen exchanger 7 (Q8BLV3; physiological direction left-to-right; by similarity); Slc9a9, Sodium/hydrogen exchanger 9 (Q8BZ00; experimental; PMID:17005858); Ghitm, Growth hormone-inducible transmembrane protein (Q91VC9; experimental; PMID:35715207); Letm1, Mitochondrial proton/calcium exchanger protein (Q9Z2I0; by similarity)
- Oryza sativa subsp. japonica (Rice): cemA, Potassium/proton antiporter CemA (P12212; by sequence model); NHX1, Sodium/hydrogen exchanger 1 (Q9SXJ8; experimental; PMID:14988485)
- Rattus norvegicus (Rat): Slc9a6, Sodium/hydrogen exchanger 6 (D3ZJ86; by similarity); Slc9a9, Sodium/hydrogen exchanger 9 (D4A7H1; by similarity); Letm1, Mitochondrial proton/calcium exchanger protein (Q5XIN6; by similarity); Slc17a7, Vesicular glutamate transporter 1 (Q62634; experimental; PMID:25433636); Slc17a6, Vesicular glutamate transporter 2 (Q9JI12; experimental; PMID:25433636)
- Vibrio cholerae serotype O1 (strain ATCC 39541 / Classical Ogawa 395 / O395): nhaP2, K(+)/H(+) antiporter NhaP2 (A5F4U3; physiological direction left-to-right; experimental; PMID:20163190)
- Vibrio parahaemolyticus serotype O3:K6 (strain RIMD 2210633): nhaP2, K(+)/H(+) antiporter NhaP2 (Q87KV8; physiological direction left-to-right; experimental; PMID:16390457)
- Acorus calamus (Sweet flag): cemA, Potassium/proton antiporter CemA (Q3V523; by sequence model)
- Acorus calamus var. americanus (American sweet flag) (Acorus americanus): cemA, Potassium/proton antiporter CemA (A9LYB2; by sequence model)
- Adiantum capillus-veneris (Maidenhair fern): cemA, Potassium/proton antiporter CemA (Q85FL0; by sequence model)
- Aegilops crassa (Persian goatgrass) (Triticum crassum): cemA, Potassium/proton antiporter CemA (P69374; by sequence model)
- Aegilops tauschii (Tausch's goatgrass) (Aegilops squarrosa): cemA, Potassium/proton antiporter CemA (P69375; by sequence model)
- Aeromonas hydrophila subsp. hydrophila (strain ATCC 7966 / DSM 30187 / BCRC 13018 / CCUG 14551 / JCM 1027 / KCTC 2358 / NCIMB 9240 / NCTC 8049): nhaP2, K(+)/H(+) antiporter NhaP2 (A0KIB2; physiological direction left-to-right; by sequence model)
- Aeromonas salmonicida (strain A449): nhaP2, K(+)/H(+) antiporter NhaP2 (A4SPT0; physiological direction left-to-right; by sequence model)
- Aethionema cordifolium (Lebanon stonecress): cemA, Potassium/proton antiporter CemA (A4QJC7; by sequence model)
- Aethionema grandiflorum (Persian stone-cress): cemA, Potassium/proton antiporter CemA (A4QJL1; by sequence model)
- Agrostis stolonifera (Creeping bentgrass): cemA, Potassium/proton antiporter CemA (A1EA20; by sequence model)
- Amborella trichopoda: cemA, Potassium/proton antiporter CemA (Q70XZ1; by sequence model)
- Aneura mirabilis (Parasitic liverwort) (Cryptothallus mirabilis): cemA, Potassium/proton antiporter CemA (B0YPP2; by sequence model)
- Angiopteris evecta (Mule's foot fern) (Polypodium evectum): cemA, Potassium/proton antiporter CemA (A2T345; by sequence model)
- Anthoceros angustus (Hornwort) (Anthoceros formosae): cemA, Potassium/proton antiporter CemA (Q85AP4; by sequence model)
- Arabis hirsuta (Hairy rock-cress) (Turritis hirsuta): cemA, Potassium/proton antiporter CemA (A4QK30; by sequence model)
- Atropa belladonna (Belladonna) (Deadly nightshade): cemA, Potassium/proton antiporter CemA (Q8S8W5; by sequence model)
- Barbarea verna (Land cress) (Erysimum vernum): cemA, Potassium/proton antiporter CemA (A4QKB7; by sequence model)
- Bos taurus (Bovine): SLC17A7, Vesicular glutamate transporter 1 (A4FV52; by similarity); SLC17A6, Vesicular glutamate transporter 2 (A6QLI1; by similarity); LETM1, Mitochondrial proton/calcium exchanger protein (Q0VCA3; by similarity)
- Buxus microphylla (Littleleaf boxwood) (Japanese boxwood): cemA, Potassium/proton antiporter CemA (A6MM48; by sequence model)
- Calycanthus floridus var. glaucus (Eastern sweetshrub) (Calycanthus fertilis var. ferax): cemA, Potassium/proton antiporter CemA (Q7YJW1; by sequence model)
- Capsella bursa-pastoris (Shepherd's purse) (Thlaspi bursa-pastoris): cemA, Potassium/proton antiporter CemA (A4QKK4; by sequence model)
- Carica papaya (Papaya): cemA, Potassium/proton antiporter CemA (B1A947; by sequence model)
- Ceratophyllum demersum (Rigid hornwort) (Coontail): cemA, Potassium/proton antiporter CemA (A8SEB5; by sequence model)
- Chaetosphaeridium globosum (Charophycean green alga) (Herposteiron globosum): cemA, Potassium/proton antiporter CemA (Q8M9X3; by sequence model)
- Chara vulgaris (Common stonewort): cemA, Potassium/proton antiporter CemA (Q1ACJ1; by sequence model)
- Chlamydomonas reinhardtii (Chlamydomonas smithii): cemA, Potassium/proton antiporter CemA (Q37050; by sequence model)
- Chloranthus spicatus (Chulantree) (Nigrina spicata): cemA, Potassium/proton antiporter CemA (A6MMD4; by sequence model)
- Chlorella vulgaris (Green alga): cemA, Potassium/proton antiporter CemA (P56349; by sequence model)
- Chlorokybus atmophyticus (Soil alga): cemA, Potassium/proton antiporter CemA (Q19V69; by sequence model)
- Citrus sinensis (Sweet orange) (Citrus aurantium var. sinensis): cemA, Potassium/proton antiporter CemA (Q09MG6; by sequence model)
- Coffea arabica (Arabian coffee): cemA, Potassium/proton antiporter CemA (A0A347; by sequence model)
- Cronobacter sakazakii (strain ATCC BAA-894) (Enterobacter sakazakii): nhaP2, K(+)/H(+) antiporter NhaP2 (A7MKD6; physiological direction left-to-right; by sequence model)
- Crucihimalaya wallichii (Rock-cress) (Arabidopsis campestris): cemA, Potassium/proton antiporter CemA (A4QKU3; by sequence model)
- Cryptomeria japonica (Japanese cedar) (Cupressus japonica): cemA, Potassium/proton antiporter CemA (B1VKB8; by sequence model)
- Cucumis sativus (Cucumber): cemA, Potassium/proton antiporter CemA (Q2QD77; by sequence model)
- Cuscuta exaltata (Tall dodder): cemA, Potassium/proton antiporter CemA (A8W3D2; by sequence model)
- Cuscuta reflexa (Southern Asian dodder): cemA, Potassium/proton antiporter CemA (A7M974; by sequence model)
- Cyanidioschyzon merolae (strain NIES-3377 / 10D) (Unicellular red alga): cemA, Potassium/proton antiporter CemA (Q85FP7; by sequence model)
- Cyanidium caldarium (Red alga): cemA, Potassium/proton antiporter CemA (Q9TM16; by sequence model)
- Cycas taitungensis (Prince sago) (Cycas taiwaniana): cemA, Potassium/proton antiporter CemA (A6H5J0; by sequence model)
- Danio rerio (Zebrafish) (Brachydanio rerio): letm1, Mitochondrial proton/calcium exchanger protein (Q1LY46; by similarity); slc17a6a, Vesicular glutamate transporter 2.2 (Q5W8I7; by similarity); slc17a6b, Vesicular glutamate transporter 2.1 (Q5W8I8; by similarity)
- Daucus carota (Wild carrot): cemA, Potassium/proton antiporter CemA (Q0G9V0; by sequence model)
- Dioscorea elephantipes (Elephant's foot yam) (Testudinaria elephantipes): cemA, Potassium/proton antiporter CemA (A6MML9; by sequence model)
- Draba nemorosa (Woodland whitlowgrass): cemA, Potassium/proton antiporter CemA (A4QL31; by sequence model)
- Drimys granadensis: cemA, Potassium/proton antiporter CemA (Q06GY5; by sequence model)
- Ectopseudomonas mendocina (strain ymp) (Pseudomonas mendocina): nhaP2, K(+)/H(+) antiporter NhaP2 (A4XPR4; physiological direction left-to-right; by sequence model)
- Enterobacter sp. (strain 638): nhaP2, K(+)/H(+) antiporter NhaP2 (A4WBF0; physiological direction left-to-right; by sequence model)
- Equus caballus (Horse): SLC9A9, Sodium/hydrogen exchanger 9 (F7B113; by similarity)
- Escherichia coli (strain 55989 / EAEC): nhaP2, K(+)/H(+) antiporter NhaP2 (B7LGV1; physiological direction left-to-right; by sequence model)
- Escherichia coli (strain ATCC 8739 / DSM 1576 / NBRC 3972 / NCIMB 8545 / WDCM 00012 / Crooks): nhaP2, K(+)/H(+) antiporter NhaP2 (B1IUA1; physiological direction left-to-right; by sequence model)
- Escherichia coli (strain K12 / DH10B): nhaP2, K(+)/H(+) antiporter NhaP2 (B1XA78; physiological direction left-to-right; by sequence model)
- Escherichia coli (strain K12 / MC4100 / BW2952): nhaP2, K(+)/H(+) antiporter NhaP2 (C4ZTN2; physiological direction left-to-right; by sequence model)
- Escherichia coli (strain SMS-3-5 / SECEC): nhaP2, K(+)/H(+) antiporter NhaP2 (B1LHX5; physiological direction left-to-right; by sequence model)
- Escherichia coli (strain UTI89 / UPEC): nhaP2, K(+)/H(+) antiporter NhaP2 (Q1RCQ5; physiological direction left-to-right; by sequence model)
- Escherichia coli O127:H6 (strain E2348/69 / EPEC): nhaP2, K(+)/H(+) antiporter NhaP2 (B7UQ75; physiological direction left-to-right; by sequence model)
- Escherichia coli O139:H28 (strain E24377A / ETEC): nhaP2, K(+)/H(+) antiporter NhaP2 (A7ZKW2; physiological direction left-to-right; by sequence model)
- Escherichia coli O157:H7: nhaP2, K(+)/H(+) antiporter NhaP2 (P0A3R8; physiological direction left-to-right; by sequence model)
- Escherichia coli O157:H7 (strain EC4115 / EHEC): nhaP2, K(+)/H(+) antiporter NhaP2 (B5YXL5; physiological direction left-to-right; by sequence model)
- Escherichia coli O17:K52:H18 (strain UMN026 / ExPEC): nhaP2, K(+)/H(+) antiporter NhaP2 (B7N3Z7; physiological direction left-to-right; by sequence model)
- Escherichia coli O1:K1 / APEC: nhaP2, K(+)/H(+) antiporter NhaP2 (A1AAB4; physiological direction left-to-right; by sequence model)
- Escherichia coli O45:K1 (strain S88 / ExPEC): nhaP2, K(+)/H(+) antiporter NhaP2 (B7MK88; physiological direction left-to-right; by sequence model)
- Escherichia coli O6:H1 (strain CFT073 / ATCC 700928 / UPEC): nhaP2, K(+)/H(+) antiporter NhaP2 (P0A3R7; physiological direction left-to-right; by sequence model)
- Escherichia coli O6:K15:H31 (strain 536 / UPEC): nhaP2, K(+)/H(+) antiporter NhaP2 (Q0TII4; physiological direction left-to-right; by sequence model)
- Escherichia coli O7:K1 (strain IAI39 / ExPEC): nhaP2, K(+)/H(+) antiporter NhaP2 (B7NUV2; physiological direction left-to-right; by sequence model)
- Escherichia coli O8 (strain IAI1): nhaP2, K(+)/H(+) antiporter NhaP2 (B7LXA5; physiological direction left-to-right; by sequence model)
- Escherichia coli O81 (strain ED1a): nhaP2, K(+)/H(+) antiporter NhaP2 (B7MTW9; physiological direction left-to-right; by sequence model)
- Escherichia coli O9:H4 (strain HS): nhaP2, K(+)/H(+) antiporter NhaP2 (A7ZZC5; physiological direction left-to-right; by sequence model)
- Escherichia fergusonii (strain ATCC 35469 / DSM 13698 / CCUG 18766 / IAM 14443 / JCM 21226 / LMG 7866 / NBRC 102419 / NCTC 12128 / CDC 0568-73): nhaP2, K(+)/H(+) antiporter NhaP2 (B7LSJ3; physiological direction left-to-right; by sequence model)
- Eucalyptus globulus subsp. globulus (Tasmanian blue gum): cemA, Potassium/proton antiporter CemA (Q49KY6; by sequence model)
- Fagus sylvatica (Beechnut): cemA, Potassium/proton antiporter CemA (Q71E53; by sequence model)
- Gallus gallus (Chicken): LETM1, Mitochondrial proton/calcium exchanger protein (Q5ZK33; by similarity)
- Ginkgo biloba (Ginkgo) (Maidenhair tree): cemA, Potassium/proton antiporter CemA (Q4FGG9; by sequence model)
- Glycine max (Soybean) (Glycine hispida): cemA, Potassium/proton antiporter CemA (P49160; by sequence model)
- Gossypium barbadense (Sea Island cotton) (Hibiscus barbadensis): cemA, Potassium/proton antiporter CemA (A0ZZ47; by sequence model)
- Gossypium hirsutum (Upland cotton) (Gossypium mexicanum): cemA, Potassium/proton antiporter CemA (Q2L922; by sequence model)
- Gracilaria tenuistipitata var. liui (Red alga): cemA, Potassium/proton antiporter CemA (Q6B8P8; by sequence model)
- Guillardia theta (Cryptophyte) (Cryptomonas phi): cemA, Potassium/proton antiporter CemA (O78470; by sequence model)
- Guizotia abyssinica (Niger) (Ramtilla): cemA, Potassium/proton antiporter CemA (B2LMK5; by sequence model)
- Helianthus annuus (Common sunflower): cemA, Potassium/proton antiporter CemA (Q1KXU7; by sequence model)
- Hordeum vulgare (Barley): cemA, Potassium/proton antiporter CemA (A1E9K2; by sequence model)
- Huperzia lucidula (Shining clubmoss) (Lycopodium lucidulum): cemA, Potassium/proton antiporter CemA (Q5SD38; by sequence model)
- Illicium oligandrum (Star anise): cemA, Potassium/proton antiporter CemA (A6MMV6; by sequence model)
- Ipomoea purpurea (Common morning glory) (Pharbitis purpurea): cemA, Potassium/proton antiporter CemA (A7Y3F4; by sequence model)
- Jasminum nudiflorum (Winter jasmine): cemA, Potassium/proton antiporter CemA (Q06RC0; by sequence model)
- Klebsiella pneumoniae subsp. pneumoniae (strain ATCC 700721 / MGH 78578): nhaP2, K(+)/H(+) antiporter NhaP2 (A6TAW2; physiological direction left-to-right; by sequence model)
- Klebsiella variicola (strain 342) (Klebsiella pneumoniae): nhaP2, K(+)/H(+) antiporter NhaP2 (B5XQ83; physiological direction left-to-right; by sequence model)
- Lactuca sativa (Garden lettuce): cemA, Potassium/proton antiporter CemA (Q332W6; by sequence model)
- Lepidium virginicum (Virginia pepperweed): cemA, Potassium/proton antiporter CemA (A4QLB8; by sequence model)
- Liriodendron tulipifera (Tuliptree) (Tulip poplar): cemA, Potassium/proton antiporter CemA (Q0G9K7; by sequence model)
- Lobularia maritima (Sweet alyssum) (Alyssum maritimum): cemA, Potassium/proton antiporter CemA (A4QLK6; by sequence model)
- Lolium perenne (Perennial ryegrass): cemA, Potassium/proton antiporter CemA (A8Y9I1; by sequence model)
- Lotus japonicus (Lotus corniculatus var. japonicus): cemA, Potassium/proton antiporter CemA (P58155; by sequence model)
- Manihot esculenta (Cassava) (Jatropha manihot): cemA, Potassium/proton antiporter CemA (B1NWG2; by sequence model)
- Marchantia polymorpha (Common liverwort) (Marchantia aquatica): cemA, Potassium/proton antiporter CemA (P12211; by sequence model)
- Mesostigma viride (Green alga): cemA, Potassium/proton antiporter CemA (Q9MUN7; by sequence model)
- Morus indica (Mulberry): cemA, Potassium/proton antiporter CemA (Q09X05; by sequence model)
- Nandina domestica (Heavenly bamboo): cemA, Potassium/proton antiporter CemA (Q09FU9; by sequence model)
- Nasturtium officinale (Watercress) (Rorippa nasturtium-aquaticum): cemA, Potassium/proton antiporter CemA (A4QLU5; by sequence model)
- Nephroselmis olivacea (Green alga): cemA, Potassium/proton antiporter CemA (Q9TKZ2; by sequence model)
- Nicotiana sylvestris (Wood tobacco) (South American tobacco): cemA, Potassium/proton antiporter CemA (Q3C1I9; by sequence model)
- Nicotiana tabacum (Common tobacco): cemA, Potassium/proton antiporter CemA (P12213; by sequence model)
- Nicotiana tomentosiformis (Tobacco): cemA, Potassium/proton antiporter CemA (Q33C21; by sequence model)
- Nuphar advena (Common spatterdock) (Nuphar lutea subsp. advena): cemA, Potassium/proton antiporter CemA (A1XFW7; by sequence model)
- Nymphaea alba (White water-lily) (Castalia alba): cemA, Potassium/proton antiporter CemA (Q6EW41; by sequence model)
- Oenothera argillicola (Appalachian evening primrose): cemA, Potassium/proton antiporter CemA (B0Z4N8; by sequence model)
- Oenothera biennis (German evening primrose) (Onagra biennis): cemA, Potassium/proton antiporter CemA (B0Z4X2; by sequence model)
- Oenothera elata subsp. hookeri (Hooker's evening primrose) (Oenothera hookeri): cemA, Potassium/proton antiporter CemA (Q9MTK9; by sequence model)
- Oenothera glazioviana (Large-flowered evening primrose) (Oenothera erythrosepala): cemA, Potassium/proton antiporter CemA (B0Z556; by sequence model)
- Oenothera parviflora (Small-flowered evening primrose) (Oenothera cruciata): cemA, Potassium/proton antiporter CemA (B0Z5E0; by sequence model)
- Olimarabidopsis pumila (Dwarf rocket) (Arabidopsis griffithiana): cemA, Potassium/proton antiporter CemA (A4QJU5; by sequence model)
- Oltmannsiellopsis viridis (Marine flagellate) (Oltmannsiella viridis): cemA, Potassium/proton antiporter CemA (Q20EU1; by sequence model)
- Oryza nivara (Indian wild rice) (Oryza sativa f. spontanea): cemA, Potassium/proton antiporter CemA (Q6ENG1; by sequence model)
- Oryza sativa (Rice): cemA, Potassium/proton antiporter CemA (P0C302; by sequence model)
- Oryza sativa subsp. indica (Rice): cemA, Potassium/proton antiporter CemA (P0C303; by sequence model)
- Panax ginseng (Korean ginseng): cemA, Potassium/proton antiporter CemA (Q68RZ4; by sequence model)
- Pelargonium hortorum (Common geranium) (Pelargonium inquinans x Pelargonium zonale): cemA1, Potassium/proton antiporter CemA (Q06FL4; by sequence model)
- Phalaenopsis aphrodite subsp. formosana (Moth orchid): cemA, Potassium/proton antiporter CemA (Q3BAM9; by sequence model)
- Phaseolus vulgaris (Kidney bean) (French bean): cemA, Potassium/proton antiporter CemA (A4GGB8; by sequence model)
- Physcomitrium patens (Spreading-leaved earth moss) (Physcomitrella patens): cemA, Potassium/proton antiporter CemA (Q6YXR1; by sequence model)
- Pinus koraiensis (Korean pine): cemA, Potassium/proton antiporter CemA (A4QM32; by sequence model)
- Pinus thunbergii (Japanese black pine) (Pinus thunbergiana): cemA, Potassium/proton antiporter CemA (P52764; by sequence model)
- Piper cenocladum (Ant piper): cemA, Potassium/proton antiporter CemA (Q06GP8; by sequence model)
- Pisum sativum (Garden pea) (Lathyrus oleraceus): cemA, Potassium/proton antiporter CemA (P20150; by sequence model)
- Platanus occidentalis (Sycamore) (American plane tree): cemA, Potassium/proton antiporter CemA (Q09G34; by sequence model)
- Pleurastrum terricola (Filamentous green alga) (Leptosira terrestris): cemA, Potassium/proton antiporter CemA (A6YG79; by sequence model)
- Populus alba (White poplar): cemA, Potassium/proton antiporter CemA (Q14FE5; by sequence model)
- Populus trichocarpa (Western balsam poplar) (Populus balsamifera subsp. trichocarpa): cemA, Potassium/proton antiporter CemA (A4GYS3; by sequence model)
- Porphyra purpurea (Red seaweed) (Ulva purpurea): cemA, Potassium/proton antiporter CemA (P51232; by sequence model)
- Pseudomonas aeruginosa (strain ATCC 15692 / DSM 22644 / CIP 104116 / JCM 14847 / LMG 12228 / 1C / PRS 101 / PAO1): nhaP2, K(+)/H(+) antiporter NhaP2 (Q9HUE8; physiological direction left-to-right; by sequence model)
- Pseudomonas aeruginosa (strain UCBPP-PA14): nhaP2, K(+)/H(+) antiporter NhaP2 (Q02EZ6; physiological direction left-to-right; by sequence model)
- Pseudomonas entomophila (strain DSM 28517 / CCUG 61470 / CECT 7985 / L48): nhaP2, K(+)/H(+) antiporter NhaP2 (Q1IG71; physiological direction left-to-right; by sequence model)
- Pseudomonas fluorescens (strain ATCC BAA-477 / NRRL B-23932 / Pf-5): nhaP2, K(+)/H(+) antiporter NhaP2 (Q4KJF1; physiological direction left-to-right; by sequence model)
- Pseudomonas fluorescens (strain Pf0-1): nhaP2, K(+)/H(+) antiporter NhaP2 (Q3KJ66; physiological direction left-to-right; by sequence model)
- Pseudomonas fluorescens (strain SBW25): nhaP2, K(+)/H(+) antiporter NhaP2 (C3KBV7; physiological direction left-to-right; by sequence model)
- Pseudomonas paraeruginosa (strain DSM 24068 / PA7) (Pseudomonas aeruginosa (strain PA7)): nhaP2, K(+)/H(+) antiporter NhaP2 (A6VDE2; physiological direction left-to-right; by sequence model)
- Pseudomonas putida (strain ATCC 47054 / DSM 6125 / CFBP 8728 / NCIMB 11950 / KT2440): nhaP2, K(+)/H(+) antiporter NhaP2 (Q88CW4; physiological direction left-to-right; by sequence model)
- Pseudomonas putida (strain ATCC 700007 / DSM 6899 / JCM 31910 / BCRC 17059 / LMG 24140 / F1): nhaP2, K(+)/H(+) antiporter NhaP2 (A5WA99; physiological direction left-to-right; by sequence model)
- Pseudomonas putida (strain GB-1): nhaP2, K(+)/H(+) antiporter NhaP2 (B0KN20; physiological direction left-to-right; by sequence model)
- Pseudomonas putida (strain W619): nhaP2, K(+)/H(+) antiporter NhaP2 (B1J2K7; physiological direction left-to-right; by sequence model)
- Pseudomonas savastanoi pv. phaseolicola (strain 1448A / Race 6) (Pseudomonas syringae pv. phaseolicola (strain 1448A / Race 6)): nhaP2, K(+)/H(+) antiporter NhaP2 (Q48P74; physiological direction left-to-right; by sequence model)
- Pseudomonas syringae pv. syringae (strain B728a): nhaP2, K(+)/H(+) antiporter NhaP2 (Q4ZZ50; physiological direction left-to-right; by sequence model)
- Pseudomonas syringae pv. tomato (strain ATCC BAA-871 / DC3000): nhaP2, K(+)/H(+) antiporter NhaP2 (Q87VB6; physiological direction left-to-right; by sequence model)
- Psilotum nudum (Whisk fern) (Lycopodium nudum): cemA, Potassium/proton antiporter CemA (Q8WI08; by sequence model)
- Pyropia yezoensis (Susabi-nori) (Porphyra yezoensis): cemA, Potassium/proton antiporter CemA (Q1XDQ5; by sequence model)
- Ranunculus macranthus (Large buttercup): cemA, Potassium/proton antiporter CemA (Q4FGG7; by sequence model)
- Rhodomonas salina (Pyrenomonas salina): cemA, Potassium/proton antiporter CemA (A6MVV9; by sequence model)
- Saccharum hybrid (Sugarcane): cemA, Potassium/proton antiporter CemA (Q6L388; by sequence model)
- Saccharum officinarum (Sugarcane): cemA, Potassium/proton antiporter CemA (Q6ENV2; by sequence model)
- Salmonella agona (strain SL483): nhaP2, K(+)/H(+) antiporter NhaP2 (B5F4E6; physiological direction left-to-right; by sequence model)
- Salmonella choleraesuis (strain SC-B67): nhaP2, K(+)/H(+) antiporter NhaP2 (Q57NL1; physiological direction left-to-right; by sequence model)
- Salmonella dublin (strain CT_02021853): nhaP2, K(+)/H(+) antiporter NhaP2 (B5FTN3; physiological direction left-to-right; by sequence model)
- Salmonella enteritidis PT4 (strain P125109): nhaP2, K(+)/H(+) antiporter NhaP2 (B5R2W9; physiological direction left-to-right; by sequence model)
- Salmonella gallinarum (strain 287/91 / NCTC 13346): nhaP2, K(+)/H(+) antiporter NhaP2 (B5R8Z9; physiological direction left-to-right; by sequence model)
- Salmonella heidelberg (strain SL476): nhaP2, K(+)/H(+) antiporter NhaP2 (B4TKD1; physiological direction left-to-right; by sequence model)
- Salmonella newport (strain SL254): nhaP2, K(+)/H(+) antiporter NhaP2 (B4SUJ3; physiological direction left-to-right; by sequence model)
- Salmonella paratyphi A (strain AKU_12601): nhaP2, K(+)/H(+) antiporter NhaP2 (B5BI52; physiological direction left-to-right; by sequence model)
- Salmonella paratyphi A (strain ATCC 9150 / SARB42): nhaP2, K(+)/H(+) antiporter NhaP2 (Q5PN10; physiological direction left-to-right; by sequence model)
- Salmonella paratyphi B (strain ATCC BAA-1250 / SPB7): nhaP2, K(+)/H(+) antiporter NhaP2 (A9MVW9; physiological direction left-to-right; by sequence model)
- Salmonella paratyphi C (strain RKS4594): nhaP2, K(+)/H(+) antiporter NhaP2 (C0Q332; physiological direction left-to-right; by sequence model)
- Salmonella schwarzengrund (strain CVM19633): nhaP2, K(+)/H(+) antiporter NhaP2 (B4TXX1; physiological direction left-to-right; by sequence model)
- Salmonella typhi: nhaP2, K(+)/H(+) antiporter NhaP2 (P65525; physiological direction left-to-right; by sequence model)
- Salmonella typhimurium (strain LT2 / SGSC1412 / ATCC 700720): nhaP2, K(+)/H(+) antiporter NhaP2 (P65524; physiological direction left-to-right; by sequence model)
- Shewanella baltica (strain OS155 / ATCC BAA-1091): nhaP2, K(+)/H(+) antiporter NhaP2 (A3D839; physiological direction left-to-right; by sequence model)
- Shewanella baltica (strain OS185): nhaP2, K(+)/H(+) antiporter NhaP2 (A6WJS5; physiological direction left-to-right; by sequence model)
- Shewanella baltica (strain OS195): nhaP2, K(+)/H(+) antiporter NhaP2 (A9L2N8; physiological direction left-to-right; by sequence model)
- Shewanella baltica (strain OS223): nhaP2, K(+)/H(+) antiporter NhaP2 (B8EE41; physiological direction left-to-right; by sequence model)
- Shewanella oneidensis (strain ATCC 700550 / JCM 31522 / CIP 106686 / LMG 19005 / NCIMB 14063 / MR-1): nhaP2, K(+)/H(+) antiporter NhaP2 (Q8EAZ0; physiological direction left-to-right; by sequence model)
- Shewanella putrefaciens (strain CN-32 / ATCC BAA-453): nhaP2, K(+)/H(+) antiporter NhaP2 (A4YA01; physiological direction left-to-right; by sequence model)
- Shewanella sediminis (strain HAW-EB3): nhaP2, K(+)/H(+) antiporter NhaP2 (A8G002; physiological direction left-to-right; by sequence model)
- Shewanella sp. (strain ANA-3): nhaP2, K(+)/H(+) antiporter NhaP2 (A0KTG6; physiological direction left-to-right; by sequence model)
- Shewanella sp. (strain MR-4): nhaP2, K(+)/H(+) antiporter NhaP2 (Q0HFK8; physiological direction left-to-right; by sequence model)
- Shewanella sp. (strain MR-7): nhaP2, K(+)/H(+) antiporter NhaP2 (Q0HYC2; physiological direction left-to-right; by sequence model)
- Shewanella sp. (strain W3-18-1): nhaP2, K(+)/H(+) antiporter NhaP2 (A1RGC9; physiological direction left-to-right; by sequence model)
- Shigella boydii serotype 18 (strain CDC 3083-94 / BS512): nhaP2, K(+)/H(+) antiporter NhaP2 (B2TZB6; physiological direction left-to-right; by sequence model)
- Shigella boydii serotype 4 (strain Sb227): nhaP2, K(+)/H(+) antiporter NhaP2 (Q31ZN1; physiological direction left-to-right; by sequence model)
- Shigella dysenteriae serotype 1 (strain Sd197): nhaP2, K(+)/H(+) antiporter NhaP2 (Q32H24; physiological direction left-to-right; by sequence model)
- Shigella flexneri: nhaP2, K(+)/H(+) antiporter NhaP2 (Q83RQ1; physiological direction left-to-right; by sequence model)
- Shigella flexneri serotype 5b (strain 8401): nhaP2, K(+)/H(+) antiporter NhaP2 (Q0T5K9; physiological direction left-to-right; by sequence model)
- Shigella sonnei (strain Ss046): nhaP2, K(+)/H(+) antiporter NhaP2 (Q3Z2V7; physiological direction left-to-right; by sequence model)
- Sodalis glossinidius (strain morsitans): nhaP2, K(+)/H(+) antiporter NhaP2 (Q2NTA7; physiological direction left-to-right; by sequence model)
- Solanum bulbocastanum (Ornamental nightshade): cemA, Potassium/proton antiporter CemA (Q2MIH5; by sequence model)
- Solanum lycopersicum (Tomato) (Lycopersicon esculentum): cemA, Potassium/proton antiporter CemA (Q2MI88; by sequence model)
- Solanum tuberosum (Potato): cemA, Potassium/proton antiporter CemA (Q2VEG5; by sequence model)
- Sorghum bicolor (Sorghum) (Sorghum vulgare): cemA, Potassium/proton antiporter CemA (A1E9T6; by sequence model)
- Spinacia oleracea (Spinach): cemA, Potassium/proton antiporter CemA (Q9M3L4; by sequence model)
- Staurastrum punctulatum (Green alga) (Cosmoastrum punctulatum): cemA, Potassium/proton antiporter CemA (Q32RT2; by sequence model)
- Stigeoclonium helveticum (Green alga): cemA, Potassium/proton antiporter CemA (Q06SD7; by sequence model)
- Stutzerimonas stutzeri (strain A1501) (Pseudomonas stutzeri): nhaP2, K(+)/H(+) antiporter NhaP2 (A4VRA1; physiological direction left-to-right; by sequence model)
- Tetradesmus obliquus (Green alga) (Acutodesmus obliquus): cemA, Potassium/proton antiporter CemA (Q1KVU2; by sequence model)
- Triticum aestivum (Wheat): cemA, Potassium/proton antiporter CemA (P69373; by sequence model)
- Tupiella akineta (Green alga) (Pseudendoclonium akinetum): cemA, Potassium/proton antiporter CemA (Q3ZJ15; by sequence model)
- Vibrio cholerae serotype O1 (strain ATCC 39315 / El Tor Inaba N16961): nhaP2, K(+)/H(+) antiporter NhaP2 (Q9KNM9; physiological direction left-to-right; by sequence model)
- Vibrio cholerae serotype O1 (strain M66-2): nhaP2, K(+)/H(+) antiporter NhaP2 (C3LSD1; physiological direction left-to-right; by sequence model)
- Vicia faba (Broad bean) (Faba vulgaris): cemA, Potassium/proton antiporter CemA (P20864; by sequence model)
- Vitis vinifera (Grape): cemA, Potassium/proton antiporter CemA (Q0ZJ08; by sequence model)
- Welwitschia mirabilis (Tree tumbo) (Welwitschia bainesii): cemA, Potassium/proton antiporter CemA (B2Y1X1; by sequence model)
- Xenopus laevis (African clawed frog): slc17a7, Vesicular glutamate transporter 1 (Q6INC8; by similarity)
- Xenopus tropicalis (Western clawed frog) (Silurana tropicalis): slc17a7, Vesicular glutamate transporter 1 (Q05B21; by similarity); letm1, Mitochondrial proton/calcium exchanger protein (Q0VA06; by similarity)
- Yersinia enterocolitica serotype O:8 / biotype 1B (strain NCTC 13174 / 8081): nhaP2, K(+)/H(+) antiporter NhaP2 (A1JMY5; physiological direction left-to-right; by sequence model)
- Yersinia pseudotuberculosis serotype I (strain IP32953): nhaP2, K(+)/H(+) antiporter NhaP2 (Q669I8; physiological direction left-to-right; by sequence model)
- Yersinia pseudotuberculosis serotype IB (strain PB1/+): nhaP2, K(+)/H(+) antiporter NhaP2 (B2K787; physiological direction left-to-right; by sequence model)
- Yersinia pseudotuberculosis serotype O:1b (strain IP 31758): nhaP2, K(+)/H(+) antiporter NhaP2 (A7FGZ9; physiological direction left-to-right; by sequence model)
- Yersinia pseudotuberculosis serotype O:3 (strain YPIII): nhaP2, K(+)/H(+) antiporter NhaP2 (B1JHF7; physiological direction left-to-right; by sequence model)
- Zea mays (Maize): cemA, Potassium/proton antiporter CemA (P46641; by sequence model)
- Zygnema circumcarinatum (Green alga): cemA, Potassium/proton antiporter CemA (Q32RG7; by sequence model)

Literature: PMID:21874016, PMID:16687400, PMID:25433636

These participants make up RHEA:29467: K(+)(in) + H(+)(out) = K(+)(out) + H(+)(in)
Gene Ontology function: GO:0015386 potassium:proton antiporter activity
Cross-references: EcoCyc TRANS-RXN-42; MetaCyc TRANS-RXN-42
